Organism: Mus musculus
Source: TRRUST v2
Content: regulatory links found by sentence-based text mining and checked by hand

Targets, direction not stated (1):
- Snai2 (snail family zinc finger 2): PMID 23469079

Transcription factor: Tbx18 (T-box18)
